Automatic matches of the figure's words to Homo sapiens gene names (unchecked): NTT, BDNF, HMGCR, LDLR, ABCA1, CYP46A1, SQLE, CNTNAP2
Automatic matches of the figure's words to Mus musculus gene names (unchecked): Bdnf, Hmgcr, Ldlr, Abca1, Cyp46a1, Sqle, Cntnap2

Caption: Cholesterol metabolism, lipid rafts and autism spectrum disorders. (A) Lipid rafts link cholesterol metabolism to synaptic signaling. Cellular cholesterol is synthesized from acetyl-CoA in a multistep pathway, with HMGCR and SQLE as the rate-limiting enzymes. In the adult brain, cholesterol synthesis is attenuated in neurons that rely on astrocyte derived cholesterol. Cholesterol and ApoE synthesized in astrocytes are secreted in an ABCA1 dependent process, forming discoidal lipoprotein particles. ApoE is a ligand for LDLR family members, which mediate neuronal lipoprotein uptake, thereby providing a supply of cholesterol to neurons. Excess cholesterol is hydroxylated by CYP46A1 to 24-OHC, which diffuses into the circulation. In astrocytes, 24-OHC binds to LXRs, which upregulate ApoE and ABCA1 expression. Cholesterol synthesis is also linked to the mevalonate pathway and produces Farnesyl-PP, which induces protein prenylation, a posttranslational modification that is important for the function of signaling proteins such as Ras and thus modulates protein synthesis. A mutated SQLE attenuates phenotypes of animal model of the ASD Rett syndrome (Buchovecky et al., ). Statins act at HMGCR and benefit animal models of Rett syndrome and other ASDs including fragile X syndrome and neurofibromatosis type 1 through inhibition of cholesterol synthesis and mevalonate pathway (Li et al., ; Buchovecky et al., ; Osterweil et al., ). Cholesterol is not evenly distributed in cell membranes. Lipid rafts are membrane microdomains enriched in cholesterol. A great number of presynaptic and postsynaptic proteins involved in neuronal communication are localized to lipid rafts. Lipid rafts are critical for neurotransmitter release, clustering of postsynaptic signaling molecules, protein trafficking and communication between the cell membrane and cytoplasma. They modulate the function of ionotropic receptors, G protein coupled receptors, voltage-gated ion channels as well as neurotransmitter transporters. Caveolae, a subset of lipid rafts that are flask-shaped membrane invaginations and contain caveolins, is involved in lipid raft protein recycling, sequestration and degradation (Allen et al., ; Pfrieger and Ungerer, ; Sebastiao et al., ). (B) Representative autism linked signaling proteins which are associated with lipid rafts. There is an increasing overlapping between affected signaling molecules or pathways in ASDs and lipid raft associated synaptic proteins as revealed by studies in autism genetics (Huguet et al., ; Murdoch and State, ; Persico and Napolioni, ; Schmunk and Gargus, ; Krumm et al., ; Ronemus et al., ) and neurobiology (Wang et al., , ; Zoghbi and Bear, ; Delorme et al., ; Ebert and Greenberg, ; Won et al., ) as well as research in lipid rafts (Allen et al., ; Korade and Kenworthy, ; Pristera and Okuse, ; Suzuki et al., ; Sebastiao et al., ; Liu et al., ). These studies further support the functional link between lipid rafts and synaptic deficits in ASDs. Abbreviations: 24-OHC, 24-hydroxycholesterol; ABCA1, ATP-binding cassette transporter A1; ApoE, apolipoprotein E; HMGCR, 3-hydroxy-3-methylglutaryl-CoA reductase; SQLE, squalene epoxidase; CYP46A1, cholesterol 24-hydroxylase; LDLR, LDL receptor; LXR, liver X receptor; Farnesyl-PP, farnesyl pyrophosphate; GPCR, G protein coupled receptors; VGIC, voltage-gated ion channels; NTT, neurotransmitter transporters, BDNF, brain-derived neurotrophic factor; PSD, postsynaptic density; ASD, autism spectrum disorder.
Paper: Lipid rafts: a signaling platform linking cholesterol metabolism to synaptic deficits in autism spectrum disorders. Hansen Wang. Front Behav Neurosci. 2014;8:104. PMC3973904, F1
Pathway figure: Cholesterol metabolism, lipid rafts and autism spectrum disorders
